Bordbar2011_TissueSpecific-Myocyte_MetablicNetwork (BioModels MODEL1111070002): Anaplerotic reactions
Organism: Homo sapiens
10 reactions and 14 genes.

- 2-Oxoglutarate + L-Alanine ⇌ L-Glutamate + Pyruvate in the cytoplasm. L-alanine transaminase (EC 2.6.1.2), encoded by NM_005309.1 or NM_133443.1.
- L-Malate + Nicotinamide adenine dinucleotide phosphate ⇌ CO2 + Nicotinamide adenine dinucleotide phosphate - reduced + Pyruvate in the cytoplasm. malic enzyme (NADP), encoded by NM_002395.2.
- L-Glutamate + H2O + Nicotinamide adenine dinucleotide ⇌ 2-Oxoglutarate + H+ + Nicotinamide adenine dinucleotide - reduced + Ammonium in the mitochondrion. glutamate dehydrogenase (NAD), mitochondrial, encoded by NM_005271.1 or NM_012084.3.
- L-Glutamate + H2O + Nicotinamide adenine dinucleotide phosphate ⇌ 2-Oxoglutarate + H+ + Nicotinamide adenine dinucleotide phosphate - reduced + Ammonium in the mitochondrion. glutamate dehydrogenase (NADP), mitochondrial (EC 1.4.1.13, 1.4.1.3, 1.4.1.4), encoded by NM_005271.1 or NM_012084.3.
- L-Malate + Nicotinamide adenine dinucleotide → CO2 + Nicotinamide adenine dinucleotide - reduced + Pyruvate in the mitochondrion. malic enzyme (NAD), mitochondrial (EC 1.1.1.38, 1.1.1.39), encoded by NM_002396.3.
- ATP + Bicarbonate + Pyruvate → ADP + H+ + Oxaloacetate + Phosphate in the mitochondrion. pyruvate carboxylase, mitochondrial (EC 6.4.1.1), encoded by NM_001040716.1 or NM_022172.1 or NM_000920.2.
- GTP + Oxaloacetate → CO2 + GDP + Phosphoenolpyruvate in the cytoplasm. phosphoenolpyruvate carboxykinase (GTP), encoded by NM_002591.2.
- ATP + Bicarbonate + Propanoyl-CoA (C3:0CoA) ⇌ ADP + H+ + (S)-Methylmalonyl-CoA + Phosphate in the mitochondrion. Propionyl-CoA carboxylase, mitochondrial, encoded by NM_000282.2 and NM_000532.2.
- (S)-Methylmalonyl-CoA ⇌ (R)-Methylmalonyl-CoA in the mitochondrion. methylmalonyl-CoA epimerase, mitochondrial (EC 5.1.99.1), encoded by NM_032601.2.
- (R)-Methylmalonyl-CoA ⇌ Succinyl-CoA in the mitochondrion. methylmalonyl-CoA mutase, encoded by NM_000255.1.

Genes: NM_005309.1, NM_133443.1, NM_005271.1, NM_012084.3, NM_002396.3, NM_002395.2, NM_032601.2, NM_000255.1, NM_001040716.1, NM_022172.1, NM_000920.2, NM_002591.2, NM_000282.2, NM_000532.2